# 2-phosphinomethylmalate synthase
EC 2.3.3.18
Class: Transferases > Acyltransferases > Acyl groups converted into alkyl groups on transfer
Systematic name: acetyl-CoA:phosphinopyruvate C-acetyltransferase (thioester-hydrolysing, phosphinomethylmalate-forming)
Also called: pmmS (gene name)

## Reaction
- acetyl-CoA + H2O + 3-(hydroxyphosphinoyl)pyruvate = phosphinomethylmalate + CoA

## Reactions in KEGG
- 3-(Hydrohydroxyphosphoryl)pyruvate + Acetyl-CoA + H2O <=> 2-Phosphinomethylmalate + CoA (R08870)

## Substrates
- acetyl-CoA; H2O; 3-(hydroxyphosphinoyl)pyruvate

## Products
- phosphinomethylmalate; CoA

## Pathways
- Phosphonate and phosphinate metabolism (map00440)
- Biosynthesis of secondary metabolites (map01110)

## Comment
- The enzyme, characterized from the bacterium Streptomyces hygroscopicus, participates in the pathway for bialaphos biosynthesis. It requires a divalent metal ion and can also act on oxaloacetate.

## Orthologs
- 2-phosphinomethylmalate synthase (pmmS, K12910)

## History
- EC 2.3.3.18 created 2017

## References
- Shimotohno KW et al. Studies on the biosynthesis of bialaphos (SF-1293). 8. Purification and characterization of 2-phosphinomethylmalic acid synthase from Streptomyces hygroscopicus SF-1293. J Antibiot (Tokyo) 41:1057-65 (1988) PMID:3170341
- Shimotohno KW et al. Purification and characterization of citrate synthase from Streptomyces hygroscopicus SF-1293 and comparison of its properties with those of 2-phosphinomethylmalic acid synthase. Agric Biol Chem 54:463-70 (1990) PMID:1368511
